TUBA3D: pathway-derived functional interactions
Reactome functional interaction network. Organism: Homo sapiens.

TUBA3D is functionally linked, without direction, to [same complex, shared input] CCT2, CCT3, CCT4, CCT5, CCT6A, CCT7, CCT8, PFDN1, PFDN2, PFDN4, PFDN5, PFDN6, TBCB, TBCC, TBCD, TBCE, TCP1, TUBB1, TUBB2A, TUBB2B, TUBB3, TUBB4A, TUBB4B, TUBB6, VBP1.